4-(2-phenyl-5,7-bis(trifluoromethyl)pyrazolo(1,5-a)pyrimidin-3-yl)phenol
organism not stated, Comparative Toxicogenomics Database, MeSH C556295

4-(2-phenyl-5,7-bis(trifluoromethyl)pyrazolo(1,5-a)pyrimidin-3-yl)phenol results in decreased activity of protein:
- ESR2 (PMID 21278053)
